Organism: Homo sapiens
Source: CollecTRI
Content: signed transcription factor to target gene interactions collected from curated and text-mined resources

Targets with no sign in the literature, counted as activated by default (9):
- AR (androgen receptor): TRRUST; PMID 19481544
- CDKN2A (cyclin dependent kinase inhibitor 2A): HTRI; PMID 19340300
- FGFR1 (fibroblast growth factor receptor 1): ExTRI; PMID 18156491
- hsa-miR-126-3p: ExTRI; PMID 22972034
- ID1 (inhibitor of DNA binding 1): TRRUST; PMID 16115125
- NCAM1 (neural cell adhesion molecule 1): ExTRI; PMID 19235015
- NSD3 (nuclear receptor binding SET domain protein 3): ExTRI; PMID 20599755, 23011637
- SLAMF7 (SLAM family member 7): ExTRI, NTNU curated; PMID 23900284
- TRIM28 (tripartite motif containing 28): ExTRI; PMID 22972034

Transcription factor: NSD2 (nuclear receptor binding SET domain protein 2)
